inulinase
EC 3.2.1.7
Class: Hydrolases > Glycosylases > Glycosidases, i.e. enzymes that hydrolyse O- and S-glycosyl compounds
Systematic name: 1-beta-D-fructan fructanohydrolase
Also called: inulase; indoinulinase; endo-inulinase; exoinulinase; 2,1-beta-D-fructan fructanohydrolase

Reaction
- Endohydrolysis of (2->1)-beta-D-fructosidic linkages in inulin

Orthologs
- inulinase (INUA, K22245)

History
- EC 3.2.1.7 created 1961

References
- Adams M et al. Some enzymes present in highly purified invertase preparations; a contribution to the study of fructofuranosidases, galactosidases, glucosidases and mannosidases. J Am Chem Soc 65:1369-1380 (1943)
